Organism: Nitrosopumilus maritimus (strain SCM1)

Sub-pathway: AMP from adenine
Step 1 of 1: Adenine phosphoribosyltransferase, gene apt (Nmar_1400), UniProt A9A3N4, EC 2.4.2.7
  AMP + diphosphate = 5-phospho-alpha-D-ribose 1-diphosphate + adenine [RHEA:16609]
  Location: Cytoplasm
  Evidence for the pathway: by sequence model

Pathway: AMP biosynthesis via salvage pathway (purine metabolism) in Nitrosopumilus maritimus (strain SCM1).
